Pathway figure: Proanthocyanidins and Where to Find Them: A Meta-Analytic Approach to Investigate Their Chemistry, Biosynthesis, Distribution, and Effect on Human Health
Paper: Proanthocyanidins and Where to Find Them: A Meta-Analytic Approach to Investigate Their Chemistry, Biosynthesis, Distribution, and Effect on Human Health. Giuseppe Mannino, et al. Antioxidants (Basel). 2021 Aug;10(8):1229. PMC8389005, F5

Caption: Biosynthetic pathway involved in the synthesis of leucoanthocyanidins, the key precursor compounds of flavan-3-ols. The pathway involves the shikimate (Red), phenylpropanoid (Blue), and flavonoid (Yellow) pathways.
